EC 4.1.1.1, pyruvate decarboxylase (SABIO-RK enzyme)
Other names: 2-oxo-acid carboxy-lyase (aldehyde-forming); alpha-carboxylase; pyruvic decarboxylase; alpha-ketoacid carboxylase; 2-oxo-acid carboxy-lyase
Class: Lyases > Carbon-carbon lyases > carboxy-lyases

Reactions measured:
- Pyruvate <-> CO2 + Acetaldehyde
- 2-Oxo acid <-> CO2 + Aldehyde
- alpha-Oxo-benzeneacetic acid <-> CO2 + Benzaldehyde
- 2-Oxobutyrate <-> CO2 + Propanal
- 2-Oxopentanoate <-> CO2 + Butanal
- 2-Oxohexanoate <-> CO2 + Pentanal
- 2-Keto-4-methylhexanoic acid <-> CO2 + 3-Methylpentanal